BioModels BIOMD0000000773: Wodarz2018/2 - model with transit amplifying cells

Organism: Homo sapiens
Publication: PMID 29605227
Annotated as: GO:0002418

The paper describes a model of effect of cellular de-differentiation on the dynamics and evolution of tissue and tumor cells. Created by COPASI 4.25 (Build 207)
This model is described in the article: Effect of cellular de-differentiation on the dynamics and evolution of tissue and tumor cells in mathematical models with feedback regulation Dominik Wodarz J Theor Biol. 2018 July 07; 448: 86–93
Abstract: Tissues are maintained by adult stem cells that self-renew and also differentiate into functioning tissue cells. Homeostasis is achieved by a set of complex mechanisms that involve regulatory feedback loops. Similarly, tumors are believed to be maintained by a minority population of cancer stem cells, while the bulk of the tumor is made up of more differentiated cells, and there is indication that some of the feedback loops that operate in tissues continue to be functional in tumors. Mathematical models of such tissue hierarchies, including feedback loops, have been analyzed in a variety of different contexts. Apart from stem cells giving rise to differentiated cells, it has also been observed that more differentiated cells can de-differentiate into stem cells, both in healthy tissue and tumors, aspects of which have also been investigated mathematically. This paper analyses the effect of de-differentiation on the basic and evolutionary dynamics of cells in the context of tissue hierarchy models that include negative feedback regulation of the cell populations. The models predict that in the presence of de-differentiation, the fixation probability of a neutral mutant is lower than in its absence. Therefore, if de-differentiation occurs, a mutant with identical parameters compared to the wild-type cell population behaves like a disadvantageous mutant. Similarly, the process of de-differentiation is found to lower the fixation probability of an advantageous mutant. These results indicate that the presence of de- differentiation can lower the rates of tumor initiation and progression in the context of the models considered here.

Compartments: tme (size 1) NCIT:C94498

Species
- S: initial 1; CL:0000034. stem cells
- T: initial 0; CL:0000000. transit amplifying cells
- D: initial 0; CL:0000000. differentiated cells

Reactions
1. stem cell division: (nothing) => S
   rate = tme * s(p1_0, r1_0, S)
   GO:0008283
2. stem cell activation: (nothing) => S
   modifier: T (raises the rate)
   rate = tme * s_t(r2_0, T, q_0, p2_0)
   GO:0008283
3. activation cell division from stem: (nothing) => T
   modifier: S (raises the rate)
   rate = tme * t_s(r1_0, S, p1_0)
   GO:0008283
4. activation cell renewal: (nothing) => T
   rate = tme * t(p2_0, r2_0, T)
   GO:0008283
5. differentiation of cell: (nothing) => D
   modifier: T (raises the rate)
   rate = tme * diff(r2_0, T, p2_0, q_0)
   GO:0030154
6. differentiation cell death: D => (nothing)
   rate = tme * a * D
   GO:0008219

Rules and equations
- r2_0 = r2 / (1 + h3 * D^k3)
- p1_0 = p1 / (1 + h2 * D^k2)
- p2_0 = p2 / (1 + h4 * D^k4)
- r1_0 = r1 / (1 + h1 * D^k1)
- q_0 = q / (1 + h5 * S^k5)

Functions
- s_t(r2, T, q, p2) = 2 * r2 * T * q * (1 - p2)
- t_s(r1, S, p1) = 2 * r1 * S * (1 - p1)
- t(p2, r2, T) = (2 * p2 - 1) * r2 * T
- diff(r2, T, p2, q) = 2 * r2 * T * (1 - p2) * (1 - q)
- s(p1, r1, S) = (2 * p1 - 1) * r1 * S

Parameters
p1 (p1') = 0.7 1; r1 (r1') = 0.01 1; p2 (p2') = 0.4 1; r2 (r2') = 0.02 1; q (q') = 0.4 1; a = 0.0025 1; h1 = 0.0001 1; h2 = 0.0001 1; h3 = 0.0001 1; h4 = 0.0001 1; h5 = 0.01 1; k1 = 1 1
k2 = 1 1; k3 = 1 1; k4 = 1 1; k5 = 1 1